Organism: Homo sapiens

Complexes listed under this subunit:
1. [this subunit] x2 [PDB; PDB:5fdy]
2. Nav1.2-beta2 complex: [this subunit], SCN2A [CORUM; PMID 26894959]

Subunit: SCN2B